HDLBP (high density lipoprotein binding protein)
Signalling relations curated in SPIKE. Organism: Homo sapiens.

Upstream: MYC activates (+) HDLBP by transcription regulation. MYC putative target genes [Zeller 2006, PMID 17093053]
Interacts with: MAGEA6 (Y2H) [PMID 17145710, 17353931]; SMAD4 (Y2H) [PMID 15231748]; AKTIP (Y2H) [PMID 17145710, 17353931]; ARF6 (Y2H) [PMID 17145710]; SOS1 (Y2H) [PMID 20936779]; TENT5A (IP) [PMID 15231748, 16713569]